Pathway figure: Non-ionotropic NMDAR signaling in neuronal physiology
Paper: Ion flux-independent NMDA receptor signaling. Deborah K. Park, et al. Neuropharmacology. ;210:109019-109019. PMC9365119, F1
Text mining of the figure suggests these Homo sapiens genes: SRC, NOS1AP, TRPV1, PANX1
Text mining of the figure suggests these Mus musculus genes: Src, Nos1ap, Trpv1, Panx1

Caption: (A) Binding of one or both co-agonists drives NMDAR downregulation. On the left, binding of NMDAR agonist and co-agonist drives dephosphorylation of GluN1 Y837 and GluN2A Y842, even when NMDAR ion flux is inhibited, leading to downregulation of the number of functional NMDARs. On the right, high concentrations of glycine (>10 μM) increase the interaction with AP2 and prime the NMDAR for dynamin-dependent endocytosis. (B) Glutamate binding to the NMDAR is sufficient to drive long-term depression (LTD) of synaptic strength, independent of ion flux through the NMDAR. p38 MAPK activation is required for LTD induction. Agonist binding to the NMDAR initiates a conformational change which drives the GluN1 C-tails apart and alters its interactions with CaMKII and PP1. (C) Ion flux-independent NMDAR signaling contributes to bidirectional spine structural plasticity. Glutamate binding with little or no ion flux through the NMDAR drives dendritic spine shrinkage via a signaling pathway that includes the interaction of nNOS and NOS1AP, and the activities of nNOS, p38 MAPK, CaMKII, MK2, and cofilin. Furthermore, the activity of mTORC1 supports a requirement for new protein synthesis. Notably, when this non-ionotropic NMDAR signaling pathway is activated in combination with strong calcium influx, it instead drives dendritic spine growth. (D) Non-ionotropic NMDAR signaling plays a role in the regulation of neurotransmitter release and synaptic strength. On the left, ligand binding to postsynaptic NMDARs activates Pannexin-1 channels through Src. Opening of Pannexin-1 drives clearance of AEA, a ligand for presynaptic TRPV1, from the synaptic cleft. With decreased AEA, TRPV1 closes, reducing calcium available for spontaneous release of glutamate. On the right bottom, in a second mechanism, co-agonist binding to GluN2A-containing postsynaptic NMDARs activates ERK1/2 and increases synaptic strength. On the right top, activation of presynaptic NMDARs by agonist, or both agonist and co-agonist, enhances spontaneous release of glutamate in an ion flux-independent manner.
